ST8SIA5 (Alpha-2,8-sialyltransferase 8E, O15466, 1), Homo sapiens
============================================================

Lipid metabolism enzyme curated in SwissLipids (SLP:000001361). Curated reactions: 4.

1. Ganglioside GT1b (d18:1) + CMP-N-acetyl-beta-neuraminate => H+ + CMP(2-) + Ganglioside GQ1b (d18:1) (RHEA:41773)
2. Ganglioside GD3 (d18:1) + CMP-N-acetyl-beta-neuraminate => Ganglioside GT3 (d18:1) + H+ + CMP(2-) (RHEA:41765)
3. CMP-N-acetyl-beta-neuraminate + Ganglioside GD1a (d18:1) => Ganglioside GT1a (d18:1) + CMP(2-) + H+ (RHEA:41769)
4. CMP-N-acetyl-beta-neuraminate + Ganglioside GM1b (d18:1) => Ganglioside GD1c (d18:1) + CMP(2-) + H+ (RHEA:47577)